7,8-dihydroneopterin triphosphate biosynthesis in Colwellia psychrerythraea (strain 34H / ATCC BAA-681) (Vibrio psychroerythus)

Class: Cofactor biosynthesis

Sub-pathway: 7,8-dihydroneopterin triphosphate from GTP
Step 1 of 1: GTP cyclohydrolase FolE2, gene folE2 (CPS_4498), UniProt Q47VM6, EC 3.5.4.16
  GTP + H2O = 7,8-dihydroneopterin 3'-triphosphate + formate + H(+) [RHEA:17473]
  Evidence for the pathway: by sequence model
